MNXR122021: reaction in the MetaNetX namespace

Reaction: a reduced two electron carrier + 3-dehydro-6-deoxoteasterone = 6-deoxotyphasterol + Acceptor
Not balanced or not checked.
Compounds:
- a reduced two electron carrier (MNXM36; metacycM:Donor-H2), H4*, charge 0, SMILES [H][*]([H])([H])[H]
- 3-dehydro-6-deoxoteasterone (MNXM732213; chebi:20710), C28H48O3, charge 0, SMILES CC(C)[C@H](C)[C@@H](O)[C@H](O)[C@@H](C)[C@H]1CC[C@H]2[C@@H]3CC[C@H]4CC(=O)CC[C@]4(C)[C@H]3CC[C@]12C
- 6-deoxotyphasterol (MNXM732428; chebi:20717), C28H50O3, charge 0, SMILES CC(C)[C@H](C)[C@@H](O)[C@H](O)[C@@H](C)[C@H]1CC[C@H]2[C@@H]3CC[C@H]4C[C@H](O)CC[C@]4(C)[C@H]3CC[C@]12C
- Acceptor (MNXM8975; keggC:C00028)
EC numbers: 1.1.99.M2

The same reaction in each source database:
- MetaCyc RXN-776: 6-deoxotyphasterol + an oxidized electron carrier <= 3-dehydro-6-deoxoteasterone + a reduced two electron carrier
- ModelSEED rxn46427: 6-Deoxotyphasterol + Acceptor = 3-Dehydro-6-deoxoteasterone + Donor-H2
